Zic3 mouse 1
GO-CAM causal activity model. Organism: Mus musculus.
Gene products: Casq2, Cdh5, Clec4g, Ctnnb1, Cul4b, Foxd1, Gfap, Gli2, Gli3, Gsx2, Kdr, Kif7, Mfsd2a, Myf5, Nanog, Nkx2-1, Nkx2-5, Nog, Nppa, Pecam1, Penk, Pou5f1, Ptgds, Scn3b, Sftpb, Sftpc, Sftpd, Shh, Sox2, Stab2, Tbx3, Tbx5, Tek, Tfap2b, Zic1, Zic2, Zic3

Activities:
1. activity of Ctnnb1 [mutant phenotype: PMID 32868762]
   occurs in: hypothalamus [PMID 32868762]
   part of: canonical Wnt signaling pathway [PMID 32868762]
2. activity of Foxd1 [mutant phenotype: PMID 32868762]
   occurs in: hypothalamus [PMID 32868762]
   part of: canonical Wnt signaling pathway [PMID 32868762]
3. activity of Ctnnb1 [mutant phenotype: PMID 32868762]
   occurs in: hypothalamus [PMID 32868762]
   part of: hypothalamus development [PMID 32868762]
4. activity of Nkx2-1 [mutant phenotype: PMID 32868762]
   occurs in: hypothalamus [PMID 32868762]
   part of: hypothalamus development [PMID 32868762]
5. activity of Nkx2-1 [mutant phenotype: PMID 32868762]
   occurs in: hypothalamus [PMID 32868762]
   part of: gene expression [PMID 32868762]
6. activity of Zic3 [mutant phenotype: PMID 23184148]
   occurs in: epiblast [PMID 23184148]
   part of: gene expression [PMID 23184148]
7. activity of Zic3 [direct assay: PMID 23184148]
   occurs in: lateral plate mesoderm [PMID 23184148]
   part of: left/right pattern formation [PMID 23184148]
8. activity of Zic3 [mutant phenotype: PMID 23184148]
   occurs in: lateral plate mesoderm [PMID 23184148]
   part of: heart development [PMID 23184148]
9. activity of Zic3 [direct assay: PMID 17267691]
   occurs in: embryonic stem cell [PMID 17267691]
   part of: stem cell differentiation [PMID 17267691]
10. activity of Zic2 [genetic interaction: PMID 17490632]
   part of: neural plate development [PMID 17490632]; paraxial mesoderm development [PMID 17490632]
11. activity of Zic3 [genetic interaction: PMID 17490632]
   part of: neural plate development [PMID 17490632]; paraxial mesoderm development [PMID 17490632]
12. activity of Zic3 [mutant phenotype: PMID 32868762]
   part of: mRNA transcription by RNA polymerase II [PMID 32868762]
13. activity of Zic3 [mutant phenotype: PMID 32868762]
   part of: germ-line stem cell population maintenance [PMID 32868762]
14. activity of Zic3 [direct assay, genetic interaction: PMID 17507568, PMID 28814342]
   part of: olfactory bulb development [PMID 17507568, PMID 28814342]
15. activity of Gsx2 [mutant phenotype: PMID 28814342]
   part of: generation of neurons [PMID 28814342]
16. activity of Gsx2 [mutant phenotype: PMID 28814342]
   part of: olfactory bulb development [PMID 28814342]
17. activity of Tbx3 [direct assay: PMID 27046536]
   occurs in: cilium [PMID 27046536]
18. activity of Tbx3 [mutant phenotype: PMID 27046536]
   part of: limb morphogenesis [PMID 27046536]
19. activity of Tbx3 [mutant phenotype: PMID 27046536]
   part of: embryonic digit morphogenesis [PMID 27046536]
20. activity of Tbx3 [mutant phenotype: PMID 27046536]
   part of: regulation of protein stability (input Gli3) [PMID 27046536]
21. activity of Gli3 [direct assay: PMID 27046536]
   occurs in: cilium [PMID 27046536]
22. protein binding, enabled by Tbx3 [physical interaction: PMID 27046536]
   input: Kif7 [PMID 27046536]
23. protein binding, enabled by Kif7 [physical interaction: PMID 27046536]
   input: Gli3 [PMID 27046536]
24. activity of Tbx3 [mutant phenotype: PMID 27046536]
   part of: regulation of protein complex stability [PMID 27046536]
25. activity of Cul4b [mutant phenotype: PMID 26025376]
   part of: gene expression (occurs in neural progenitor cell; input Gfap; input Ptgds) [PMID 26025376]
26. activity of Cul4b [mutant phenotype: PMID 26025376]
   part of: astrocyte differentiation [PMID 26025376]
27. activity of Ptgds [direct assay, mutant phenotype: PMID 26025376]
   part of: gene expression (input Gfap) [PMID 26025376]
28. activity of Zic3 [imported information: PMID 23303524]
   occurs in: primitive streak [PMID 23303524]
29. activity of Zic3 [imported information: PMID 23303524]
   occurs in: mesoderm [PMID 23303524]
30. activity of Zic3 [mutant phenotype: PMID 23303524]
   part of: left/right pattern formation [PMID 23303524]
31. activity of Zic3 [mutant phenotype: PMID 17127413, PMID 23303524]
   part of: heart development [PMID 17127413, PMID 23303524]
32. activity of Zic3 [genetic interaction: PMID 22234993]
   part of: smoothened signaling pathway [PMID 22234993]
33. activity of Gli3 [genetic interaction: PMID 22234993]
   part of: smoothened signaling pathway [PMID 22234993]
34. activity of Zic3 [genetic interaction: PMID 22234993]
   part of: limb morphogenesis [PMID 22234993]
35. activity of Gli3 [genetic interaction: PMID 22234993]
   part of: limb morphogenesis [PMID 22234993]
36. activity of Zic1 [direct assay: PMID 21211521]
   part of: gene expression (input Myf5) [PMID 21211521]
37. activity of Shh [mutant phenotype: PMID 21211521]
   part of: gene expression (input Zic1; input Zic2; input Myf5) [PMID 21211521]
38. activity of Zic2 [mutant phenotype: PMID 21211521]
   part of: gene expression (input Myf5) [PMID 21211521]
39. activity of Nog [mutant phenotype: PMID 21211521]
   part of: gene expression (input Myf5; input Zic2) [PMID 21211521]
40. activity of Zic3 [mutant phenotype: PMID 17468179]
   part of: gene expression (input Nppa; input Nkx2-5; input Tbx5) [PMID 17468179]
41. activity of Zic3 [mutant phenotype: PMID 17468179]
   part of: atrial cardiac muscle tissue development [PMID 17468179]
42. activity of Pou5f1 [mutant phenotype: PMID 17267691]
   part of: gene expression (occurs in embryonic stem cell; input Zic3) [PMID 17267691]
43. activity of Sox2 [mutant phenotype: PMID 17267691]
   part of: gene expression (occurs in embryonic stem cell; input Zic3) [PMID 17267691]
44. activity of Nanog [mutant phenotype: PMID 17267691]
   part of: gene expression (occurs in embryonic stem cell; input Zic3) [PMID 17267691]
45. activity of Zic3 [mutant phenotype: PMID 17267691]
   part of: gene expression (input Nanog) [PMID 17267691]
46. activity of Zic3 [mutant phenotype: PMID 17267691]
   part of: stem cell population maintenance [PMID 17267691]
47. activity of Zic2 [genetic interaction: PMID 17490632]
   part of: axial mesoderm development [PMID 17490632]
48. activity of Zic3 [genetic interaction: PMID 17490632]
   part of: axial mesoderm development [PMID 17490632]
49. activity of Zic3 [genetic interaction: PMID 17490632]
   part of: gene expression [PMID 17490632]
50. activity of Zic2 [genetic interaction: PMID 17490632]
   part of: gene expression [PMID 17490632]
51. activity of Zic2 [genetic interaction: PMID 17490632]
   part of: central nervous system segmentation [PMID 17490632]
52. activity of Zic3 [genetic interaction: PMID 17490632]
   part of: central nervous system segmentation [PMID 17490632]
53. activity of Zic1 [genetic interaction: PMID 17507568]
   part of: forebrain development [PMID 17507568]
54. activity of Zic3 [genetic interaction: PMID 17507568]
   part of: forebrain development [PMID 17507568]
55. activity of Zic1 [genetic interaction: PMID 17507568]
   part of: hippocampus development [PMID 17507568]
56. activity of Zic3 [genetic interaction: PMID 17507568]
   part of: hippocampus development [PMID 17507568]
57. activity of Zic1 [genetic interaction: PMID 17507568]
   part of: olfactory bulb development [PMID 17507568]
58. activity of Zic1 [genetic interaction: PMID 17507568]
   part of: cell cycle [PMID 17507568]
59. activity of Zic3 [genetic interaction: PMID 17507568]
   part of: cell cycle [PMID 17507568]
60. activity of Zic3 [mutant phenotype: PMID 17507568]
   part of: neuron differentiation [PMID 17507568]
61. activity of Zic1 [genetic interaction: PMID 17507568]
   part of: maintenance of cell number [PMID 17507568]
62. activity of Zic3 [genetic interaction: PMID 17507568]
   part of: maintenance of cell number [PMID 17507568]
63. activity of Zic3 [mutant phenotype: PMID 17127413]
   part of: cranial skeletal system development [PMID 17127413]
64. activity of Zic3 [mutant phenotype: PMID 17127413]
   part of: face development [PMID 17127413]
65. activity of Zic3 [mutant phenotype: PMID 17127413]
   part of: skeletal system development [PMID 17127413]
66. activity of Zic3 [mutant phenotype: PMID 17127413]
   part of: outer ear morphogenesis [PMID 17127413]
67. activity of Zic3 [mutant phenotype: PMID 17127413]
   part of: left/right axis specification [PMID 17127413]
68. activity of Zic3 [mutant phenotype: PMID 16397896]
   part of: embryonic pattern specification [PMID 16397896]
69. activity of Zic3 [mutant phenotype: PMID 16397896]
   part of: gastrulation [PMID 16397896]
70. activity of Zic3 [mutant phenotype: PMID 16397896]
   part of: primitive streak formation [PMID 16397896]
71. activity of Zic3 [mutant phenotype: PMID 16397896]
   part of: mesoderm development [PMID 16397896]
72. chromatin DNA binding, enabled by Zic3 [direct assay: PMID 32868762]
73. promoter-enhancer loop anchoring activity, enabled by Zic2 [direct assay: PMID 21211521]
74. promoter-enhancer loop anchoring activity, enabled by Zic1 [direct assay: PMID 21211521]
75. protein binding, enabled by Zic2 [physical interaction: PMID 21211521]
76. protein binding, enabled by Gli2 [physical interaction: PMID 21211521]
77. promoter-specific chromatin binding, enabled by Zic3 [mutant phenotype: PMID 17468179]
78. transcription coactivator activity, enabled by Zic3 [mutant phenotype: PMID 17468179]
Other statements:
- Casq2 (located in eye) [direct assay: PMID 31638440]
- Cdh5 (located in endothelial cell) [direct assay: PMID 30188322]
- Clec4g (located in liver) [direct assay: PMID 30188322]
- Kdr (located in endothelial cell) [direct assay: PMID 30188322]
- Mfsd2a (located in brain) [direct assay: PMID 30188322]
- Pecam1 (located in endothelial cell) [direct assay: PMID 30188322]
- Penk (located in eye) [direct assay: PMID 31638440]
- Scn3b (located in lung) [direct assay: PMID 30188322]
- Sftpb (located in lung) [direct assay: PMID 30188322]
- Sftpc (located in lung) [direct assay: PMID 30188322]
- Sftpd (located in lung) [direct assay: PMID 30188322]
- Stab2 (located in liver) [direct assay: PMID 30188322]
- Tek (located in endothelial cell) [direct assay: PMID 30188322]
- Tfap2b (located in eye) [direct assay: PMID 31638440]
- Zic1 (located in eye) [direct assay: PMID 31638440]
- Zic2 (located in dermomyotome) [direct assay: PMID 21211521]
- Zic3 (located in dermomyotome) [direct assay: PMID 21211521]
- Zic3 (located in eye) [direct assay: PMID 31638440]
- Zic3 (located in forebrain) [direct assay: PMID 17507568]
- Zic3 (located in limb) [direct assay: PMID 22234993]
- Zic3 (located in unsegmented mesenchyme) [direct assay: PMID 17490632]